microRNA: hsa-miR-2277-5p
Species: Homo sapiens
Database: DIANA-TarBase

Experimentally supported targets (3):
- ACTB (actin beta)
- NOP56 (NOP56 ribonucleoprotein)
- TRMU (tRNA mitochondrial 2-thiouridylase)
